SPRED1 mutation
KEGG variant 161742v1, Homo sapiens
Type: Loss of function
Gene: SPRED1  sprouty-related, EVH1 domain-containing protein 1

Variations
  mutations; OmimVar: 609291

Networks
  MAPK signaling (nt06526)

Diseases
  Legius syndrome (H01986)

References
  Pudewell S et al. Accessory proteins of the RAS-MAPK pathway: moving from the side line to the front line. Commun Biol 4:696 (2021) PMID:34103645
  Riller Q and Rieux-Laucat F. RASopathies: From germline mutations to somatic and multigenic diseases. Biomed J 44:422-432 (2021) PMID:34175492
